A lipid-related gene of Mus musculus (LIPID MAPS Proteome Database).

GO function: catalytic activity (IEA)
Domains: Phospholipase D/Transphosphatidylase

This is Pld5, phospholipase D family, member 5 (Mus musculus).